Pathway figure: Integrated analysis profiles of long non-coding RNAs reveal potential biomarkers of drug resistance in lung cancer
Paper: Integrated analysis profiles of long non-coding RNAs reveal potential biomarkers of drug resistance in lung cancer. Wenhua Xue, et al. Oncotarget. 2017 Sep 8;8(38):62868-62879. PMC5609887, F5
Candidate Homo sapiens genes, from OCR of the figure and alias matching: RASGRP1, FRMD6, GLIPR1, BMPR2, JARID2, COL27A1, CTHRC1, SKIL, PLAUR, MATN3, NRIP3, ADAMTS6, HBEGF, MAPKAPK3, INHBE, COL1A1, SNAI2

Caption: Interaction network of lncRNAs-mRNAs. Signal pathway networks of mRNAs involved in lncRNAs-mRNAs relationships. The triangle nodes indicate lncRNAs, circular nodes indicate the mRNAs, the solid line shows their positive and direct connections, and dotted line shows a negative correlation.
